iAM_Pf480: Glutamate metabolism;Nitrogen metabolism;Arginine and proline metabolism
Organism: Plasmodium falciparum 3D7
1 reaction and 2 genes.
The model file names no subsystems; reactions are grouped by the subsystem or pathway that their identifiers have in BiGG, VMH, KEGG or MetaCyc, so a group may be only a fragment of its pathway.

reaction | equation | compartment | EC | gene rule | PMID
GDH_nadp: Glutamate dehydrogenase [NAD(P)+] | L-Glutamate + H2O + NADP+ <-> 2-Oxoglutarate + H+ + NADPH + Ammonium | chloroplast | 1.4.1.13, 1.4.1.3, 1.4.1.4 | GDH1 or GDH2 | -

Genes: GDH1, GDH2